KRT18P45 (Homo sapiens): relations recorded in Comparative Toxicogenomics Database

KRT18P45 is affected by cylindrospermopsin [PMID 24921660].